# 1-Alkenyl-2-acylglycerol
KEGG compound C03454

[Properties]
* Formula: C6H8O4R2

[Reactions]
* CDP-choline + 1-Alkenyl-2-acylglycerol <=> CMP + Plasmenylcholine (R03110, EC 2.7.8.22)
* O-1-Alk-1-enyl-2-acyl-sn-glycero-3-phosphoethanolamine + H2O <=> 1-Alkenyl-2-acylglycerol + Ethanolamine phosphate (R07381, EC 3.1.4.3)
* 2-Acyl-1-(1-alkenyl)-sn-glycero-3-phosphate + H2O <=> 1-Alkenyl-2-acylglycerol + Orthophosphate (R07383, EC 3.1.3.-)
* O-1-Alk-1-enyl-2-acyl-sn-glycero-3-phosphoethanolamine + CMP <=> 1-Alkenyl-2-acylglycerol + CDP-ethanolamine (R07384, EC 2.7.8.1)

[Pathways]
* Ether lipid metabolism (map00565)
* Metabolic pathways (map01100)

[Classification]
* Lipids > GL  Glycerolipids > GL02 Diradylglycerols > GL0204 1Z-alkenylacylglycerols

[Comment]
* Generic compound in reaction hierarchy

[Cross-references]
* PubChem: 6274
* ChEBI: 19000
